Caption: IL‐17 affects lipid metabolism in different malignant tumors through the STAT3 signaling pathway. IL‐17 promotes tumor progression by modulating lipid metabolism through activation of the STAT3 signaling pathway. This process enhances fatty acid uptake, synthesis, and metabolic reprogramming in tumor cells, thereby supporting proliferation, migration, and invasion
Paper: Targeting IL‐17 Presents a Promising Strategy for Treating Diseases Related to the Dysregulation of Lipid Homeostasis. Chen Zhang, et al. Mediators Inflamm. 2026;2026(NA). PMC13239054, F5
Pathway figure: IL‐17 affects lipid metabolism in different malignant tumors through the STAT3 signaling pathway
